Organism: Homo sapiens
Source: iPTMnet

Substrates (phosphorylation sites) (2):
- CERT1 (ceramide transporter 1): S132 (UniProt); PMID 17591919
- SPHK2 (sphingosine kinase 2): S419 (UniProt); S421 (UniProt); PMID 17635916

Enzyme: PKD (protein kinase D1)
